Phenylethanolamine (cpd01774) in ModelSEED biochemistry

formula C8H12NO, charge 1, mass 138.0; SMILES [NH3+]CC(O)c1ccccc1; InChIKey ULSIYEODSMZIPX-UHFFFAOYSA-O

Synonyms: 2-Amino-1-phenylethanol; 2-Hydroxyphenethylamine; 2-amino-1-phenylethanol; 2-ammonio-1-phenylethanol; 2-azaniumyl-1-phenylethanol; 2-hydroxy-2-phenylethan-1-aminium; 2-hydroxy-2-phenylethanaminium; 2-hydroxy-2-phenylethylamine

KEGG C02735; MetaCyc PHENYLETHANOLAMINE; ChEBI 57741

Consumed in:
- S-Adenosyl-L-methionine + Phenylethanolamine <=> S-Adenosyl-homocysteine + H+ + N-Methylphenylethanolamine (rxn02833, EC 2.1.1.28)
- S-Adenosyl-L-methionine + Phenylethanolamine => S-Adenosyl-homocysteine + H+ (rxn44998, EC 2.1.1.28)